SCFD1 (Homo sapiens): relations recorded in Comparative Toxicogenomics Database

SCFD1 is affected by FR900359 [PMID 37730182]; N(alpha)-methyl-L-tryptophan [PMID 31054353]; aristolochic acid A [PMID 33212167]; benzo[a]pyrene diol epoxide I [PMID 26238291]; bisphenol A [PMID 21786754, 25047013, 29097150, 30903817, 32145629, 34186270 and 1 more]; caffeine [PMID 11793227, 35688186]; cyclosporin A [PMID 20106945, 25562108, 27989131]; dicrotophos [PMID 28302478]; diethylstilbestrol [PMID 36621641]; genistein [PMID 26865667]; ivermectin [PMID 32959892]; paracetamol [PMID 11793227, 33387578]; perfluorooctane-1-sulfonic acid [PMID 27153767]; sodium arsenite [PMID 21925251]; sunitinib [PMID 31533062]; thapsigargin [PMID 21692457]; thioacetamide [PMID 11793227]; trichostatin A [PMID 24935251]; urethane [PMID 28818685]; valproic acid [PMID 29154799].